Possible Homo sapiens genes, matched automatically to the figure's text: IL17A, CCL25, MTOR, VWF
Possible Mus musculus genes, matched automatically to the figure's text: Il17a, Ccl25, Mtor, Vwf

Caption: Mechanism of gastrointestinal symptoms in patients with coronavirus disease 2019. (1) Gut-lung axis: Severe acute respiratory syndrome coronavirus 2 (SARS-CoV-2) binds with angiotensin-converting enzyme 2 (ACE2) to enter the lung, which leads to the accumulation of angiotensin II (ANG II) and the reduction of Angiotensin (1-7). ANG II combined with angiotensin 1 receptor stimulates cytokine release and causes an upsurge of C-C chemokine receptor type 9 (CCR9) CD4T cells. Chemokine (C-C motif) ligand 25 subsequently enhances the recruitment of CCR9 CD4T cells into the small intestine. The changing flora then stimulates the polarization of T helper 17 cells, and eventually, interleukin 17A induces the recruitment of neutrophils. Cytokines and intestinal bacteria also enter the lung through the bloodstream, further affecting lung inflammation; and (2) Gut-liver axis: SARS-CoV-2 binds with ACE2 to enter the intestine, prevents absorption of the B0AT1/ACE2 transport pathway, and then decreases the stimulation of mammalian target of rapamycin to diminish the expression of antimicrobial peptides which result in gastrointestinal tract symptoms or enhanced ANG II that leads to the upregulation of tissue factor VIII, Von Willebrand factor, and plasminogen activator inhibitor-1 expression by endothelial cells resulting in mesenteric thrombosis. The intestinal flora, through the portal vein, is transferred to the liver, where it binds to toll-like receptors resulting in hepatitis. Additionally, the liver, can transport metabolites to the intestine via the biliary tract,. COVID-19: Coronavirus disease 2019; SARS-CoV-2: Severe acute respiratory syndrome coronavirus 2; ACE2: Angiotensin-converting enzyme 2: ANG II: Angiotensin II; Ang1–7: Angiotensin (1-7); AT1R: Angiotensin 1 receptor; CCR9: C-C chemokine receptor type 9; CCL25: Chemokine (C-C motif) ligand 25; Th17: T helper 17; IL-17: Interleukin 17; PMNS: Polymorphonuclear neutrophils; B0AT1: Sodium-dependent neutral amino acid transporter; mTOR: Mammalian target of rapamycin; AMPs: Antimicrobial peptides; FVIII: Tissue factor VIII; VWF: Von Willebrand factor; PAI-1: Plasminogen activator inhibitor-1; TLR: Toll-like receptor.
Paper: Gastrointestinal and hepatic diseases during the COVID-19 pandemic: Manifestations, mechanism and management. Dina Zakaria Mohamed, et al. World J Gastroenterol. 2021 Jul 28;27(28):4504-4535. PMC8326263, F3
Pathway figure: Gastrointestinal and hepatic diseases during the COVID-19 pandemic: Manifestations, mechanism and management
